Relations of Homo sapiens MIR4442 in Comparative Toxicogenomics Database, through Pathway Commons
Gene-to-gene relations here were derived automatically, often by joining two papers through a shared chemical. They need not mean that one gene acts on the other.

MIR4442 has its expression controlled by NAT10 [PMID 35877022].
MIR4442 is affected by Lactic Acid [PMID 30851411]; bisphenol A [PMID 30903817].